coenzyme ferredoxin 420-3 (cpd15868) in ModelSEED biochemistry

formula C34H38N6O21P, charge -5, mass 897.0

BiGG f420_3

Formed in:
- L-Glutamate + GTP + coenzyme ferredoxin 420-2 (oxidized) <=> Phosphate + GDP + H+ + coenzyme ferredoxin 420-3 (rxn10527)
Consumed in:
- L-Glutamate + GTP + coenzyme ferredoxin 420-3 <=> Phosphate + GDP + H+ + coenzyme ferredoxin 420-4 (rxn10528)